# EPIDERMOLYSIS BULLOSA, JUNCTIONAL, LOCALISATA VARIANT (disorder)
Organism: Homo sapiens
Source: DisGeNet, disease

Members (5):
- COL17A1, ITGB4, LAMA3, LAMB3, LAMC2